Purine nucleoside salvage in Methanothermobacter thermautotrophicus (strain ATCC 29096 / DSM 1053 / JCM 10044 / NBRC 100330 / Delta H) (Methanobacterium thermoautotrophicum)

Class: Purine metabolism

Member: Probable S-methyl-5'-thioinosine phosphorylase, gene MTH_1596, UniProt O27633, EC 2.4.2.44
  S-methyl-5'-thioinosine + phosphate => 5-(methylsulfanyl)-alpha-D-ribose 1-phosphate + hypoxanthine [RHEA:30643]
  Evidence for the pathway: by sequence model
